Caption: As shown in “A”, the administration of sumatriptan (a 5-HT1B/D receptor agonist), applied at the terminal of the IB4-positive nociceptor, triggers the events that will lead to mechanical hyperalgesia and the development of type I hyperalgesic priming. Activation of 5-HT1B and 5-HT1D receptors by administration of sumatriptan and the following activation of G-protein αi subunit (Gαi), ultimately producing neuroplastic changes that are expressed as prolongation of the PGE2-induced hyperalgesia. B. PGE2-induced hyperalgesia, which is dependent only on PKA in the normal state [], in the primed state is prolonged due to activation of an additional pathway involving PKCε and protein translation. Abbreviations: 1B, 5-HT1B receptor subtype; 1D, 5-HT1D receptor subtype; PKCε, protein kinase C epsilon; PGE2, prostaglandin-E2.
Paper: Gi-Protein Coupled 5-HT1B/D Receptor Agonist Sumatriptan Induces Type I Hyperalgesic Priming. Dioneia Araldi, et al. Pain. ;157(8):1773-1782. PMC5048915, F9
Pathway figure: Gi-Protein Coupled 5-HT1B/D Receptor Agonist Sumatriptan Induces Type I Hyperalgesic Priming
